LYPLA1: pathway-derived functional interactions
Reactome functional interaction network. Organism: Homo sapiens.

LYPLA1 acts on [catalysis] NOS3.
LYPLA1 is functionally linked, without direction, to [catalysis, inhibition] HRAS, KRAS, NRAS.
LYPLA1 is functionally linked, without direction, to [same reaction] ABHD17A, ABHD17B, ABHD17C.